Relations of Homo sapiens SHTN1 in Comparative Toxicogenomics Database, through Pathway Commons
This database curates links between chemicals and genes. Its gene-to-gene pairs are inferred by rule, often only because both genes are linked to the same chemical, so the cited papers may not show a direct effect.

SHTN1 has its expression controlled by NOG [PMID 27188386].
SHTN1 has its state changed by AQP7 [PMID 11972053, 32406909]; AQP9 [PMID 11972053, 19341753, 32406909]; AS3MT [PMID 28537708, 32406909]; CTSL [PMID 23968587, 32406909]; GSTO1 [PMID 16930657, 32406909]; OGA; PNP [PMID 12928150, 19248796, 32406909]; SLCO1B1 [PMID 16479312, 32406909].
SHTN1 is affected by (+)-catechin [PMID 24763279]; (-)-epigallocatechin 3-gallate [PMID 22079256]; Arsenic Trioxide [PMID 20458559, 26705709]; FR900359 [PMID 37730182]; aristolochic acid A [PMID 33212167]; arsenite(3-) [PMID 32406909]; benzo[a]pyrene [PMID 20064835, 27901495]; butanal [PMID 26079696]; caffeine [PMID 35688186]; copper(II) sulfate [PMID 19549813]; coumarin [PMID 35688186]; dicrotophos [PMID 28302478]; disodium selenite [PMID 18175754]; dorsomorphin [PMID 27188386]; doxorubicin [PMID 29803840]; entinostat [PMID 27188386]; enzyme inhibitor [PMID 23301498]; ivermectin [PMID 32959892]; lead(0) [PMID 28903495]; malathion [PMID 37047231]; mercury dibromide [PMID 26272509, 27188386]; p-chloromercuribenzoic acid [PMID 26272509, 27188386]; paracetamol [PMID 21420995, 33387578]; permethrin [PMID 37047231]; phenylmercury acetate [PMID 26272509, 27188386].
SHTN1 is affected by potassium chromate [PMID 22079256]; sodium arsenite [PMID 29301061]; sodium dichromate [PMID 17685462]; sunitinib [PMID 31533062]; trichostatin A [PMID 24935251, 26705709]; valproic acid [PMID 19101580, 23179753, 24383497, 25979313, 26272509, 27188386 and 1 more].
SHTN1 is in a complex with G3BP1.